Curated chemical-gene interactions, Comparative Toxicogenomics Database
Organism: Sus scrofa

Effects on cell and tissue processes:
- [deoxynivalenol affects regulation of metabolic process] which results in decreased abundance of the compound, in Serum (PMID 35307453)

Compound: Triterpenes (MeSH D014315)
